# MCU_MICU2_variant
Type: complex
Organism: Homo sapiens
Identifier: SIGNOR-C502
Members: MICU2, MCU, MICU1, SMDT1

Targets:
- MCU_MICU2_variant (complex) up-regulates the quantity of calcium(2+) (small molecule) by relocalization. PMID 32315830